One subsystem of iPC815, a genome-scale metabolic model of Yersinia pestis CO92: 10 reactions and 16 genes.

1. Fumarate reductase
   Fumarate + Menaquinol 8 → Menaquinone 8 + Succinate  (cytosol)
   Genes: frdD and frdC and YPO_RS02795 and frdA

2. Succinyl-CoA synthetase (ADP-forming), EC 6.2.1.5
   ATP + CoA + Succinate ⇌ ADP + Phosphate + Succinyl-CoA  (cytosol)
   Genes: sucC and sucD

3. Fumarate reductase, EC 1.3.99.1
   2-Demethylmenaquinol 8 + Fumarate → 2-Demethylmenaquinone 8 + Succinate  (cytosol)
   Genes: frdD and frdC and YPO_RS02795 and frdA

4. Fumarase, EC 4.2.1.2
   Fumarate + H2O ⇌ L-Malate  (cytosol)
   Genes: fumA or fumC

5. Malate dehydrogenase, EC 1.1.1.37, 1.1.1.299
   L-Malate + NAD+ ⇌ H+ + NADH + Oxaloacetate  (cytosol)
   Genes: mdh

6. Citrate synthase, EC 2.3.3.16, 2.3.3.1, 2.3.3.3
   Acetyl-CoA + H2O + Oxaloacetate → Citrate + CoA + H+  (cytosol)
   Genes: YPO_RS06525

7. Aconitase (half-reaction A, Citrate hydro-lyase), EC 4.2.1.3
   Citrate ⇌ Cis-Aconitate + H2O  (cytosol)
   Genes: acnA or acnB

8. Aconitase (half-reaction B, Isocitrate hydro-lyase), EC 4.2.1.3
   Cis-Aconitate + H2O ⇌ Isocitrate  (cytosol)
   Genes: acnB or acnA

9. Isocitrate dehydrogenase (NADP), EC 1.1.1.42
   Isocitrate + NADP+ ⇌ 2-Oxoglutarate + CO2 + NADPH  (cytosol)
   Genes: icd

10. 2-Oxogluterate dehydrogenase, EC 1.2.1.52, 2.3.1.61, 1.8.1.4, 1.2.4.2
   2-Oxoglutarate + CoA + NAD+ → CO2 + NADH + Succinyl-CoA  (cytosol)
   Genes: lpdA and sucA and odhB

Subsystem: Citric Acid Cycle